Published model iCB925: Glycine, serine and threonine metabolism
Organism: an organism that the file does not name
3 reactions and 3 genes.
The model file names no subsystems; reactions are grouped by the subsystem or pathway that their identifiers have in BiGG, VMH, KEGG or MetaCyc, so a group may be only a fragment of its pathway.

reaction | equation | compartment | EC | gene rule | PMID
Betaine-aldehyde dehydrogenase | betald + h2o + nad -> glyb + 2 h + nadh | cytoplasm | 1.2.1.8 | Cbei_4936 | -
L-Serine hydro-lyase | ser-L -> 2amac + h2o | cytoplasm | 4.3.1.17 | Cbei_4498 or Cbei_4499 | -
2-Aminoacrylate hydrolysis | 2amac + h2o -> nh4 + pyr | cytoplasm | 4.3.1.17 | - | -